Dactinomycin
Oncorhynchus mykiss, Comparative Toxicogenomics Database, MeSH D003609

Dactinomycin results in increased expression of protein:
- CYP1A (PMID 16466815)

Interactions in context:
- Cycloheximide inhibits the reaction [Dactinomycin results in increased expression of CYP1A protein] (PMID 16466815)
- Dactinomycin affects the reaction [Resveratrol results in increased expression of CYP1A protein] (PMID 16466815)
- Dactinomycin inhibits the reaction [Phenobarbital results in increased expression of CYP1A1 mRNA] (PMID 8663422)
- Dactinomycin inhibits the reaction [Tetrachlorodibenzodioxin results in increased expression of CYP1A1 mRNA] (PMID 8663422)
